Pathway: pentose phosphate pathway
Organism: Pseudarthrobacter chlorophenolicus (strain ATCC 700700 / DSM 12829 / CIP 107037 / JCM 12360 / KCTC 9906 / NCIMB 13794 / A6) (Arthrobacter chlorophenolicus)

Class: Carbohydrate degradation

Sub-pathway: D-glyceraldehyde 3-phosphate and beta-D-fructose 6-phosphate from D-ribose 5-phosphate and D-xylulose 5-phosphate (non-oxidative stage)
Step 2 of 3: Transaldolase, gene tal (Achl_1837), UniProt B8H7N3, EC 2.2.1.2
  D-sedoheptulose 7-phosphate + D-glyceraldehyde 3-phosphate = D-erythrose 4-phosphate + beta-D-fructose 6-phosphate [RHEA:17053]
  Location: Cytoplasm
  Evidence for the pathway: by sequence model
